Organism: Rattus norvegicus
Source: CORUM
Cell line: brain
Purification: anti bait coimmunoprecipitation
Reference: PMID 15048131

Subunits (3):
- Kif3a (kinesin family member 3a): Kinesin-like protein KIF3A
- Pard3 (par-3 family cell polarity regulator): Partitioning defective 3 homolog
- Prkci (protein kinase C, iota): Protein kinase C iota type

Complex: Kif3a-Pard3-Prkci complex
Functions: cytoskeleton-dependent intracellular transport; anisotropic cell growth; neurogenesis; generation of neurons; axis specification; neuron differentiation
